Pathway: pectin degradation
Organism: Salmonella schwarzengrund (strain CVM19633)

Class: Glycan metabolism

Sub-pathway: 2-dehydro-3-deoxy-D-gluconate from pectin
Step 4 of 5: 4-deoxy-L-threo-5-hexosulose-uronate ketol-isomerase, gene kduI (SeSA_A3186), UniProt B4TUN8, EC 5.3.1.17
  5-dehydro-4-deoxy-D-glucuronate = 3-deoxy-D-glycero-2,5-hexodiulosonate [RHEA:23896]
  Cofactors: Zn(2+)
  Evidence for the pathway: by sequence model
